BMPR1B: innate immunity interactions
Curated in InnateDB. Organism: Homo sapiens.

- BMPR1B physically interacts with SQSTM1 (physical interaction). luminescence based mammalian interactome mapping, kidney cell line, PMID 15761153; coimmunoprecipitation, PMID 15761153